Ligand: bethanechol
Type: synthetic organic, approved drug

Targets:
- M1 receptor [CHRM1] (agonist, full agonist; pKi 4.0; human; PMID 7620715, 9224827)
- M1 receptor [Chrm1] (agonist, full agonist; pKi 3.7; rat; PMID 2537406)
- M2 receptor [CHRM2] (agonist, full agonist; pKi 4.0; human; PMID 7620715, 9224827)
- M3 receptor [CHRM3] (agonist, full agonist; pKi 4.2; human; PMID 7620715, 9224827)
- M4 receptor [CHRM4] (agonist, full agonist; pKi 4.0; human; PMID 7620715, 9224827)
- M5 receptor [CHRM5] (agonist, non-selective; human; PMID 7620715)